small regulatory RNA ArcZ
KEGG ortholog K18504
Symbol: arcZ

[Pathways]
  Biofilm formation - Escherichia coli (map02026)

[Functional classification]
  KEGG Orthology (KO) > Brite Hierarchies > Protein families: genetic information processing > Messenger RNA biogenesis
  KEGG Orthology (KO) > Brite Hierarchies > RNA family > Non-coding RNAs
  Messenger RNA biogenesis > Prokaryotic type > Bacterial mRNA degradation factors > Other RNA degradation factors > Bacterial Small RNA Regulators
  Non-coding RNAs > Other prokaryotic RNA > Small regulatory RNA

[Genes in model organisms]
  Escherichia coli K-12 MG1655: arcZ

[References]
  Papenfort K et al. Specific and pleiotropic patterns of mRNA regulation by ArcZ, a conserved, Hfq-dependent small RNA. Mol Microbiol 74:139-58 (2009) doi:10.1111/j.1365-2958.2009.06857.x
